OptFlux repository model iFF708: Salvage pathways
Organism: an organism that the file does not name
66 reactions.

reaction | equation | compartment | EC | gene rule | PMID
Adenylate kinase cytosolic | GTP + AMP <-> GDP + ADP | cytosol | - | - | -
Adenylate kinase cytosolic | ATP + AMP <-> 2 ADP | cytosol | - | - | -
Uncharacterized deaminase | AMP -> D-ribose 5-phosphate + adenine | cytosol | - | - | -
Adenosine deaminase | adenine -> hypoxanthine + NH3 | cytosol | - | - | -
Purine nucleoside phosphorylase | phosphate + deoxyinosine <-> hypoxanthine + 2-deoxyribose 1-phosphate | cytosol | - | - | -
Purine nucleoside phosphorylase | phosphate + deoxyadenosine <-> adenine + 2-deoxyribose 1-phosphate | cytosol | - | - | -
Adenine phosphoribosyltransferase 1 | 5-phospho-alpha-D-ribose 1-diphosphate + adenine -> diphosphate + AMP | cytosol | - | - | -
Adenine phosphoribosyltransferase 2 | 5-phospho-alpha-D-ribose 1-diphosphate + adenine -> diphosphate + AMP | cytosol | - | - | -
Purine nucleoside phosphorylase | adenine + D-ribose 1-phosphate <-> adenosine + phosphate | cytosol | - | - | -
Adenosine deaminase | adenosine -> inosine + NH3 | cytosol | - | - | -
Inosine kinase | ATP + inosine -> IMP + ADP | cytosol | - | - | -
5'-nucleotidase | IMP -> inosine + phosphate | cytosol | - | - | -
Purine nucleoside phosphorylase | hypoxanthine + D-ribose 1-phosphate <-> inosine + phosphate | cytosol | - | - | -
Uridine nucleosidase | adenosine -> adenine + D-ribose | cytosol | - | - | -
Adenosine kinase | ATP + adenosine -> ADP + AMP | cytosol | - | - | -
Purine nucleoside phosphorylase | phosphate + deoxyguanosine <-> guanine + 2-deoxyribose 1-phosphate | cytosol | - | - | -
Purine nucleoside phosphorylase | guanine + D-ribose 1-phosphate <-> guanosine + phosphate | cytosol | - | - | -
Uridine nucleosidase | guanosine -> guanine + D-ribose | cytosol | - | - | -
Hypoxanthine-guanine phosphoribosyltransferase | 5-phospho-alpha-D-ribose 1-diphosphate + guanine -> GMP + diphosphate | cytosol | - | - | -
5'-nucleotidase | GMP -> guanosine + phosphate | cytosol | - | - | -
Guanosine kinase | guanosine + ATP -> ADP + GMP | cytosol | - | - | -
Hypoxanthine-guanine phosphoribosyltransferase | 5-phospho-alpha-D-ribose 1-diphosphate + hypoxanthine -> IMP + diphosphate | cytosol | - | - | -
CMP glycosylase | CMP -> D-ribose 5-phosphate + cytosine | cytosol | - | - | -
5'-nucleotidase | dUMP -> phosphate + deoxyuridine | cytosol | - | - | -
5'-nucleotidase | dTMP -> thymidine + phosphate | cytosol | - | - | -
5'-nucleotidase | dAMP -> phosphate + deoxyadenosine | cytosol | - | - | -
Adenosine deaminase | deoxyadenosine -> deoxyinosine + NH3 | cytosol | - | - | -
Ribonucleoside-diphosphate reductase large chain 1 | GDP + thioredoxin dithiol -> thioredoxin disulfide + dGDP | cytosol | - | - | -
Nucleoside diphosphate kinase | ATP + dGDP <-> dGTP + ADP | cytosol | - | - | -
Nucleoside triphosphatase | dGTP -> 3 phosphate + deoxyguanosine | cytosol | - | - | -
Ribonucleoside-diphosphate reductase large chain 1 | ADP + thioredoxin dithiol -> dADP + thioredoxin disulfide | cytosol | - | - | -
Adenylate kinase, dAMP kinase | ATP + dAMP <-> dADP + ADP | cytosol | - | - | -
Nucleoside diphosphate kinase | dADP + ATP <-> ADP + dATP | cytosol | - | - | -
Ribonucleoside-diphosphate reductase large chain 1 | UDP + thioredoxin dithiol -> thioredoxin disulfide + dUDP | cytosol | - | - | -
Uridylate kinase | dUMP + ATP <-> ADP + dUDP | cytosol | - | - | -
Nucleoside diphosphate kinase | ATP + dUDP <-> ADP + dUTP | cytosol | - | - | -
Ribonucleoside-diphosphate reductase large chain 1 | thioredoxin dithiol + CDP -> dCDP + thioredoxin disulfide | cytosol | - | - | -
Nucleoside diphosphate kinase | ATP + dCDP <-> ADP + dCTP | cytosol | - | - | -
Deoxycytidylate deaminase | dCTP -> dUTP + NH3 | cytosol | - | - | -
Uncharacterized deaminase | AMP -> D-ribose 5-phosphate + adenine | cytosol | - | - | -
Uridylate kinase | UMP + ATP <-> UDP + ADP | cytosol | - | - | -
Ribonucleoside-diphosphate reductase large chain 2 | ADP + thioredoxin dithiol -> dADP + thioredoxin disulfide | cytosol | - | - | -
5'-nucleotidase | dCMP -> phosphate + deoxycytidine | cytosol | - | - | -
5'-nucleotidase | dGMP -> phosphate + deoxyguanosine | cytosol | - | - | -
Xanthine phosphoribosyltransferase 1 | 5-phospho-alpha-D-ribose 1-diphosphate + xanthine -> xanthosine 5'-phosphate + diphosphate | cytosol | - | - | -
5'-nucleotidase | xanthosine 5'-phosphate -> xanthosine + phosphate | cytosol | - | - | -
Purine nucleoside phosphorylase | xanthine + D-ribose 1-phosphate <-> xanthosine + phosphate | cytosol | - | - | -
5'-nucleotidase | CMP -> phosphate + cytidine | cytosol | - | - | -
AMP deaminase | AMP -> D-ribose 5-phosphate + adenine | cytosol | - | - | -
Adenylate kinase 2 | AMP + GTP <-> ADP + GDP | mitochondria | - | - | -
Adenylate kinase 2 | AMP + ITP <-> ADP + IDP | mitochondria | - | - | -
Adenylate kinase 2 | AMP + ATP <-> 2 ADP | mitochondria | - | - | -
5'-nucleotidase | UMP -> phosphate + uridine | cytosol | - | - | -
Uridine phosphorylase | phosphate + uridine <-> uracil + D-ribose 1-phosphate | cytosol | - | - | -
Ribonucleoside-triphosphate reductase | ATP + thioredoxin dithiol -> dATP + thioredoxin disulfide | cytosol | - | - | -
Ribonucleoside-triphosphate reductase | GTP + thioredoxin dithiol -> dGTP + thioredoxin disulfide | cytosol | - | - | -
5'-nucleotidase | AMP -> adenosine + phosphate | cytosol | - | - | -
Nucleoside diphosphate kinase | GDP + ATP <-> GTP + ADP | cytosol | - | - | -
Nucleoside diphosphate kinase | ATP + CDP <-> ADP + CTP | cytosol | - | - | -
Ribonucleoside-triphosphate reductase | thioredoxin dithiol + CTP -> dCTP + thioredoxin disulfide | cytosol | - | - | -
Nucleoside diphosphate kinase | UDP + ATP <-> ADP + UTP | cytosol | - | - | -
Ribonucleoside-triphosphate reductase | UTP + thioredoxin dithiol -> dUTP + thioredoxin disulfide | cytosol | - | - | -
Nucleoside diphosphate kinase | ATP + dTDP <-> ADP + dTTP | cytosol | - | - | -
Nucleoside triphosphatase | GTP -> guanosine + 3 phosphate | cytosol | - | - | -
Adenylate kinase cytosolic | ITP + AMP <-> ADP + IDP | cytosol | - | - | -
Nucleoside diphosphate kinase | IDP + ATP <-> ADP + ITP | cytosol | - | - | -